2-Naphthylamine
Homo sapiens, Comparative Toxicogenomics Database, MeSH D015081

2-Naphthylamine results in decreased expression of mRNA:
- AMHR2, BAD, BRCA1, BTF3, C5AR1, CCL16, CCR6, CKS1B, CREB1, CXCL2, CXCR2, DFFB, DNASE2, EDNRA, EPHA3, FASLG, FLT3, FN1, HLTF, IFI6, IFNAR1, IGHM, IL10, IL3RA, IL9, ITGAL, LTB, MST1, NFKBIE, NFYB, NHERF2, NME3, OPRK1, PLD1, POU2AF1, PSMB6, PTAFR, PTX3, RARG, RPL7A, RUNX1T1, SREBF1, STAT2, TFDP1, TNFRSF1A, TP53, UQCRFS1, VIM (PMID 18247414)

2-Naphthylamine results in increased expression of mRNA:
- LMTK1, BCL2A1, BTK, CARTPT, CBL, CCL5, CCR5, CD4, CD59, DEDD, EPHB3, EPO, EZR, GDF1, KLF11, MADD, NOS2, PLD2, POU2F1, PRKAR2B, RGS1, RPS25, S100A10, ZFYVE9, SMAD9, SNCA, FSCN1, STK25, SUPT4H1, TSHR, UBE2I, UGP2 (PMID 18247414)
- CYP1A1 (PMID 25224404)

2-Naphthylamine analog binds to protein:
- NPY5R (PMID 10937714)

Interactions in context:
- 2-methyl-2H-pyrazole-3-carboxylic acid (2-methyl-4-o-tolylazophenyl)amide inhibits the reaction [2-Naphthylamine results in increased expression of CYP1A1 mRNA] (PMID 25224404)
- CYP1A2 protein results in increased activity of 2-Naphthylamine (PMID 15450435)
- CYP2S1 protein results in increased reduction of 2-Naphthylamine analog (PMID 23682735)
- ENPEP protein results in increased metabolism of 2-Naphthylamine analog (PMID 11732752)
- NAT2 polymorphism affects the reaction [2-Naphthylamine results in increased mutagenesis of HPRT1 gene] (PMID 36040704)
- LNPEP protein results in increased metabolism of 2-Naphthylamine analog (PMID 11732752)
- MPO protein affects the metabolism of 2-Naphthylamine (PMID 9288889)
- NAT1 protein results in increased activity of 2-Naphthylamine (PMID 15450435)
- NAT2 protein polymorphism affects the acetylation of 2-Naphthylamine (PMID 36040704)
- NAT2 protein results in increased acetylation of 2-Naphthylamine (PMID 36040704)
- NAT2 protein results in increased activity of 2-Naphthylamine (PMID 15450435)
- 2-Naphthylamine analog binds to and results in decreased activity of NPY5R protein (PMID 10937714)
- RNPEP protein results in increased metabolism of 2-Naphthylamine analog (PMID 11732752)
- SULT1A1 protein results in increased sulfation of 2-Naphthylamine (PMID 17433394)
- SULT1A2 protein results in increased sulfation of 2-Naphthylamine (PMID 17433394)
- SULT1A3 protein results in increased sulfation of 2-Naphthylamine (PMID 17433394)
- SULT1C2 protein results in increased sulfation of 2-Naphthylamine (PMID 17433394)
- SULT4A1 protein results in increased metabolism of 2-Naphthylamine (PMID 12039030)

Effects on cell and tissue processes:
- 2-Naphthylamine results in increased detection of oxidative stress, in Hepatocytes, Cells, Cultured (PMID 36112171)
- NAT2 protein affects the reaction [2-Naphthylamine results in increased detection of oxidative stress], in Hepatocytes, Cells, Cultured (PMID 36112171)
- 2-Naphthylamine results in increased DNA catabolic process, in Hepatocytes, Cells, Cultured (PMID 36112171)
- NAT2 protein affects the reaction [2-Naphthylamine results in increased DNA catabolic process], in Hepatocytes, Cells, Cultured (PMID 36112171)
- NAT2 protein polymorphism affects the reaction [[2-Naphthylamine results in increased DNA catabolic process, endonucleolytic] which results in increased expression of H2AX protein], in CHO Cells (PMID 36040704)
- NAT2 protein polymorphism affects the reaction [[2-Naphthylamine affects reactive oxygen species metabolic process] which results in increased abundance of Reactive Oxygen Species], in CHO Cells, Intracellular Space (PMID 36040704)
